Gene expression of Sprouty by PntP2 ( EGF signaling pathway Diagram )

Organism: Homo sapiens
Source: INOH (Pathway Commons 12) MI0035383

PMID: 16771628, 10728983, 15173823, 16123311

Steps in order:

(1) Binding
Sprouty [chromatin] + PntP2_p {phosphorylated} [nucleus] => PntP2_p:Sprouty [nucleus]
Where:
  Sprouty = complex of responsive element (IGS_0000028) (DNA), coding region (IMR_0003029) (DNA)
  PntP2_p:Sprouty = complex of PntP2_p {phosphorylated}, Sprouty
PMID: 16771628
Follows, from another pathway: ERK cascade ( EGF signaling pathway Diagram )
Followed by: step 2

(2) Transcription
Template: coding region (IMR_0003029) (DNA) [chromatin]
Product: mRNA(Sprouty) (IGS_0000040) [nucleus]
Regulated by: PntP2_p {phosphorylated} [nucleus]
PMID: 16771628
Followed by: step 3

(3) Translocation
mRNA(Sprouty) (IGS_0000040) [nucleus] => mRNA(Sprouty) (IGS_0000040) [cytosol]
PMID: 16771628
Followed by: step 4

(4) Translation
Template: mRNA(Sprouty) (IGS_0000040)
Product: Sprouty (sty)
Location: cytosol
PMID: 16771628

Members (3): IGS_0000028, IGS_0000040, IMR_0003029
Drosophila melanogaster genes: pnt, sty